TYRO3: innate immunity interactions
Curated in InnateDB. Organism: Homo sapiens.

IKBKG interacts with TYRO3 (physical association). protein array, PMID 20098747
Phosphorylation of TYRO3 by TYRO3 (phosphorylation reaction; TYRO3 as enzyme, TYRO3 as enzyme target). in-gel kinase assay, fibroblast, kidney, PMID 7537495; in-gel kinase assay, ovary cell line, PMID 9210477
TYRO3 interacts with GAS6 (physical association). surface plasmon resonance, PMID 8939948
TYRO3 interacts with RANBP9 (physical association). two hybrid, PMID 12470648